Reaction: Reduced glutathione + 1,1-Dichloroethylene epoxide <-> HCl + 2-(S-Glutathionyl)acetyl chloride (SABIO-RK)